A drug

Properties:
  Formula: C36H53N7O6. (C2H4O2)x

Efficacy:
  Analgesic, Antipruritic, Opioid receptor agonist

Targets:
  OPRK1

Pathways of the targets:
  Neuroactive ligand-receptor interaction (hsa04080)

Class:
  Neuropsychiatric agent
  DG01564  Opioid receptor agonist
  DG01562  kappa-Opioid receptor agonist

Name of this drug: Difelikefalin acetate (JAN)
KEGG drug D10890
Also called: Korsuva (TN)

Classification:
  Anatomical Therapeutic Chemical (ATC) classification > V VARIOUS > V03 ALL OTHER THERAPEUTIC PRODUCTS > V03A ALL OTHER THERAPEUTIC PRODUCTS > V03AX Other therapeutic products > V03AX04 Difelikefalin
  USP drug classification > Dermatological Agents > Dermatitis and Pruitus Agents > Dermatitis and Pruitus Agents, Other > Difelikefalin
  Therapeutic category of drugs in Japan > 1  Agents affecting nervous system and sensory organs > 12  Agents affecting peripheral nervous system > 129  Miscellaneous > 1290  Miscellaneous
  Drug groups > Neuropsychiatric agent > DG01564  Opioid receptor agonist > DG01562  kappa-Opioid receptor agonist > DG02914  Difelikefalin
  Target-based classification of drugs > G Protein-coupled receptors > Rhodopsin family > Opioid > OPRK1
  New drug approvals in the USA [br08319.html] > New molecular entities and new therapeutic biological products
  New drug approvals in Europe [br08329.html] > European public assessment reports (EPAR) authorised medicine
  New drug approvals in Japan [br08318.html] > Drugs with new active ingredients
  New drug approvals in the USA, Europe and Japan [br08328.html] > Approval dates by FDA, EMA and PMDA

Comment:
  Treatment of moderate-to-severe pruritus associated with chronic kidney disease in adults undergoing hemodialysis
  Therapeutic category: 1290
  ATC code: V03AX04
  Chemical structure group: DG02914
  Product (DG02914): D10890<JP/US>

Cross-references:
  CAS: 1024829-44-4
  PubChem: 336445208
